Organism: Campylobacter jejuni subsp. doylei (strain ATCC BAA-1458 / RM4099 / 269.97)

Member: Acyl carrier protein, gene acpP (JJD26997_1496), UniProt A7H4T8
  Location: Cytoplasm
  Function: Carrier of the growing fatty acid chain in fatty acid biosynthesis.
  Evidence for the pathway: by sequence model
Member: Beta-ketoacyl-[acyl-carrier-protein] synthase III, gene fabH (JJD26997_1630), UniProt A7H541, EC 2.3.1.180
  malonyl-[ACP] + acetyl-CoA + H(+) = 3-oxobutanoyl-[ACP] + CO2 + CoA [RHEA:12080]
  Location: Cytoplasm
  Function: Catalyzes the condensation reaction of fatty acid synthesis by the addition to an acyl acceptor of two carbons from malonyl-ACP. Catalyzes the first condensation reaction which initiates fatty acid synthesis and may therefore play a role in governing the total rate of fatty acid production. Possesses both acetoacetyl-ACP synthase and acetyl transacylase activities. Its substrate specificity determines the biosynthesis of branched-chain and/or straight-chain of fatty acids.
  Evidence for the pathway: by sequence model

Pathway: fatty acid biosynthesis (lipid metabolism) in Campylobacter jejuni subsp. doylei (strain ATCC BAA-1458 / RM4099 / 269.97).
